Organism: Mus musculus

Ligands in cell-cell communication lists:
Rspo4 (R-spondin-4): listed by LIANA mouse consensus

Receptor: Lgr5+Lrp5